Pathway: L-histidine degradation into L-glutamate
Organism: Brucella melitensis biotype 2 (strain ATCC 23457)

Class: Amino-acid degradation

Sub-pathway: N-formimidoyl-L-glutamate from L-histidine
Step 2 of 3: Urocanate hydratase, gene hutU (BMEA_B0916), UniProt C0RM77, EC 4.2.1.49
  4-imidazolone-5-propanoate = trans-urocanate + H2O [RHEA:13101]
  Cofactors: NAD(+)
  Location: Cytoplasm
  Evidence for the pathway: by sequence model
